Organism: Homo sapiens

Regulation collected from pathway and interaction resources:
- MTOR (Serine/threonine-protein kinase mTOR) inhibits [this gene product] [HPRD, PhosphoSite, SIGNOR, dbPTM, iPTMnet, phosphoELM; PMID 20516213, 20543138, 31645432, 20233713, 17081983, 18669648, 19690332]
- AKT1S1+DEPTOR+MLST8+MTOR+RPTOR complex inhibits [this gene product] [SIGNOR; PMID 20516213]
- ATR (Serine/threonine-protein kinase ATR) acts on [this gene product] [SPIKE; PMID 18077418]
- Phosphorylation at Ser60 by MTOR [HPRD, PhosphoSite, SIGNOR, dbPTM, phosphoELM; PMID 20516213, 18669648, 20233713]; DEPTOR [SIGNOR; PMID 20516213]; MLST8 [SIGNOR; PMID 20516213]; RPTOR [SIGNOR; PMID 20516213]; AKT1S1 [SIGNOR; PMID 20516213]
- Phosphorylation at Ser68 by MTOR [HPRD, PhosphoSite, SIGNOR, dbPTM, phosphoELM; PMID 20233713, 20516213, 18669648]; DEPTOR [SIGNOR; PMID 20516213]; MLST8 [SIGNOR; PMID 20516213]; RPTOR [SIGNOR; PMID 20516213]; AKT1S1 [SIGNOR; PMID 20516213]
- Phosphorylation at Ser75 by MTOR [HPRD, PhosphoSite, SIGNOR, dbPTM, phosphoELM; PMID 20233713, 20516213, 20543138, 17081983, 18669648, 19690332]; DEPTOR [SIGNOR; PMID 20516213]; MLST8 [SIGNOR; PMID 20516213]; RPTOR [SIGNOR; PMID 20516213]; AKT1S1 [SIGNOR; PMID 20516213]
- Binding partners, no direction known: ARMCX3 [HINT, IntAct; PMID 33961781, 19060904]; CCND3 [HPRD, SPIKE; PMID 16189514]; LAMTOR5 [HPRD, SPIKE; PMID 16169070]; SUMO2 [HPRD, SPIKE; PMID 16169070]

Intercellular roles and location: intracellular

Target: MAF1
Identifier: Q9H063
Protein name: Repressor of RNA polymerase III transcription MAF1 homolog